Cell Envelope Biosynthesis in Escherichia coli DH5[alpha]
Subsystem of iEC1368_DH5a, a genome-scale metabolic model of Escherichia coli DH5[alpha]. It holds 133 reactions and 52 genes.
The model file names no subsystems; reactions are grouped by the subsystem or pathway that their identifiers have in BiGG, VMH, KEGG or MetaCyc, so a group may be only a fragment of its pathway.

reaction | equation | compartment | EC | gene rule | PMID
3-oxoacyl-[acyl-carrier-protein] reductase (n-C4:0) | Acetoacetyl-ACP + H+ + NADPH ⇌ (3R)-3-Hydroxyacyl-[acyl-carrier protein] + NADP+ | cytosol | 1.1.1.100 | FabG | -
3-hydroxyacyl-[acyl-carrier-protein] dehydratase (n-C4:0) | (3R)-3-Hydroxyacyl-[acyl-carrier protein] → But-2-enoyl-[acyl-carrier protein] + H2O | cytosol | 4.2.1.58 | FabA or FabZ | -
Enoyl-[acyl-carrier-protein] reductase (NADH) (n-C4:0) | But-2-enoyl-[acyl-carrier protein] + H+ + NADH → Butyryl-ACP (n-C4:0ACP) + NAD+ | cytosol | 2.3.1.- | FabI | -
3-oxoacyl-[acyl-carrier-protein] synthase (n-C6:0) | Butyryl-ACP (n-C4:0ACP) + H+ + Malonyl-[acyl-carrier protein] → 3-Oxohexanoyl-[acyl-carrier protein] + Acyl carrier protein + CO2 | cytosol | 2.3.1.86 | FabF or FabB | -
3-oxoacyl-[acyl-carrier-protein] reductase (n-C6:0) | 3-Oxohexanoyl-[acyl-carrier protein] + H+ + NADPH ⇌ (R)-3-Hydroxyhexanoyl-[acyl-carrier protein] + NADP+ | cytosol | 2.3.1.86, 2.3.1.-, 2.3.1.85, 1.1.1.100 | FabG | -
3-hydroxyacyl-[acyl-carrier-protein] dehydratase (n-C6:0) | (R)-3-Hydroxyhexanoyl-[acyl-carrier protein] → H2O + Trans-Hex-2-enoyl-[acyl-carrier protein] | cytosol | 2.3.1.85, 4.2.1.58, 2.3.1.86, 4.2.1.59, 2.3.1.- | FabA or FabZ | -
Enoyl-[acyl-carrier-protein] reductase (NADH) (n-C6:0) | H+ + NADH + Trans-Hex-2-enoyl-[acyl-carrier protein] → Hexanoyl-ACP (n-C6:0ACP) + NAD+ | cytosol | 2.3.1.- | FabI | -
3-oxoacyl-[acyl-carrier-protein] synthase (n-C8:0) | H+ + Hexanoyl-ACP (n-C6:0ACP) + Malonyl-[acyl-carrier protein] → 3-Oxooctanoyl-[acyl-carrier protein] + Acyl carrier protein + CO2 | cytosol | 2.3.1.86 | FabB or FabF | -
3-oxoacyl-[acyl-carrier-protein] reductase (n-C8:0) | 3-Oxooctanoyl-[acyl-carrier protein] + H+ + NADPH ⇌ (R)-3-Hydroxyoctanoyl-[acyl-carrier protein] + NADP+ | cytosol | 2.3.1.86, 2.3.1.-, 2.3.1.85, 1.1.1.100 | FabG | -
3-hydroxyacyl-[acyl-carrier-protein] dehydratase (n-C8:0) | (R)-3-Hydroxyoctanoyl-[acyl-carrier protein] → H2O + Trans-Oct-2-enoyl-[acyl-carrier protein] | cytosol | 2.3.1.85, 4.2.1.58, 2.3.1.86, 4.2.1.61, 4.2.1.59, 2.3.1.- | FabA or FabZ | -
Enoyl-[acyl-carrier-protein] reductase (NADH) (n-C8:0) | H+ + NADH + Trans-Oct-2-enoyl-[acyl-carrier protein] → NAD+ + Octanoyl-ACP (n-C8:0ACP) | cytosol | 2.3.1.- | FabI | -
3-oxoacyl-[acyl-carrier-protein] synthase (n-C10:0) | H+ + Malonyl-[acyl-carrier protein] + Octanoyl-ACP (n-C8:0ACP) → 3-Oxodecanoyl-[acyl-carrier protein] + Acyl carrier protein + CO2 | cytosol | 2.3.1.86 | FabB or FabF | -
3-oxoacyl-[acyl-carrier-protein] reductase (n-C10:0) | 3-Oxodecanoyl-[acyl-carrier protein] + H+ + NADPH ⇌ (R)-3-Hydroxydecanoyl-[acyl-carrier protein] + NADP+ | cytosol | 2.3.1.86, 2.3.1.-, 2.3.1.85, 1.1.1.100 | FabG | -
3-hydroxyacyl-[acyl-carrier-protein] dehydratase (n-C10:0) | (R)-3-Hydroxydecanoyl-[acyl-carrier protein] → H2O + Trans-Dec-2-enoyl-[acyl-carrier protein] | cytosol | 2.3.1.85, 4.2.1.58, 4.2.1.60, 2.3.1.86, 4.2.1.61, 4.2.1.59, 2.3.1.- | FabA or FabZ | -
Enoyl-[acyl-carrier-protein] reductase (NADH) (n-C10:0) | H+ + NADH + Trans-Dec-2-enoyl-[acyl-carrier protein] → Decanoyl-ACP (n-C10:0ACP) + NAD+ | cytosol | 2.3.1.- | FabI | -
3-oxoacyl-[acyl-carrier-protein] synthase (n-C12:0) | Decanoyl-ACP (n-C10:0ACP) + H+ + Malonyl-[acyl-carrier protein] → 3-Oxododecanoyl-[acyl-carrier protein] + Acyl carrier protein + CO2 | cytosol | 2.3.1.86 | FabF or FabB | -
3-oxoacyl-[acyl-carrier-protein] reductase (n-C12:0) | 3-Oxododecanoyl-[acyl-carrier protein] + H+ + NADPH ⇌ (R)-3-Hydroxydodecanoyl-[acyl-carrier protein] + NADP+ | cytosol | 2.3.1.86, 2.3.1.-, 2.3.1.85, 1.1.1.100 | FabG | -
3-hydroxyacyl-[acyl-carrier-protein] dehydratase (n-C12:0) | (R)-3-Hydroxydodecanoyl-[acyl-carrier protein] → H2O + Trans-Dodec-2-enoyl-[acyl-carrier protein] | cytosol | 2.3.1.85, 4.2.1.58, 4.2.1.60, 2.3.1.86, 4.2.1.61, 4.2.1.59, 2.3.1.- | FabZ or FabA | -
Enoyl-[acyl-carrier-protein] reductase (NADH) (n-C12:0) | H+ + NADH + Trans-Dodec-2-enoyl-[acyl-carrier protein] → Dodecanoyl-ACP (n-C12:0ACP) + NAD+ | cytosol | 2.3.1.- | FabI | -
3-oxoacyl-[acyl-carrier-protein] synthase (n-C14:0) | Dodecanoyl-ACP (n-C12:0ACP) + H+ + Malonyl-[acyl-carrier protein] → 3-Oxotetradecanoyl-[acyl-carrier protein] + Acyl carrier protein + CO2 | cytosol | 2.3.1.86 | FabB or FabF | -
3-oxoacyl-[acyl-carrier-protein] reductase (n-C14:0) | 3-Oxotetradecanoyl-[acyl-carrier protein] + H+ + NADPH ⇌ (R)-3-Hydroxytetradecanoyl-[acyl-carrier protein] + NADP+ | cytosol | 2.3.1.86, 2.3.1.-, 2.3.1.85, 1.1.1.100 | FabG | -
3-hydroxyacyl-[acyl-carrier-protein] dehydratase (n-C14:0) | (R)-3-Hydroxytetradecanoyl-[acyl-carrier protein] → H2O + Trans-Tetradec-2-enoyl-[acyl-carrier protein] | cytosol | 2.3.1.85, 2.3.1.86, 4.2.1.61, 4.2.1.59, 2.3.1.- | FabA or FabZ | -
Enoyl-[acyl-carrier-protein] reductase (NADH) (n-C14:0) | H+ + NADH + Trans-Tetradec-2-enoyl-[acyl-carrier protein] → Myristoyl-ACP (n-C14:0ACP) + NAD+ | cytosol | 2.3.1.- | FabI | -
3-oxoacyl-[acyl-carrier-protein] synthase (n-C16:0) | H+ + Malonyl-[acyl-carrier protein] + Myristoyl-ACP (n-C14:0ACP) → 3-Oxohexadecanoyl-[acyl-carrier protein] + Acyl carrier protein + CO2 | cytosol | 2.3.1.86 | FabB or FabF | -
3-oxoacyl-[acyl-carrier-protein] reductase (n-C16:0) | 3-Oxohexadecanoyl-[acyl-carrier protein] + H+ + NADPH ⇌ R-3-hydroxypalmitoyl-[acyl-carrier protein] + NADP+ | cytosol | 2.3.1.86, 2.3.1.-, 2.3.1.85, 1.1.1.100 | FabG | -
3-hydroxyacyl-[acyl-carrier-protein] dehydratase (n-C16:0) | R-3-hydroxypalmitoyl-[acyl-carrier protein] → H2O + Trans-Hexadec-2-enoyl-[acyl-carrier protein] | cytosol | 2.3.1.85, 2.3.1.86, 4.2.1.61, 4.2.1.59, 2.3.1.- | FabA or FabZ | -
Enoyl-[acyl-carrier-protein] reductase (NADH) (n-C16:0) | H+ + NADH + Trans-Hexadec-2-enoyl-[acyl-carrier protein] → NAD+ + Palmitoyl-ACP (n-C16:0ACP) | cytosol | 1.3.1.9 | FabI | -
3-oxoacyl-[acyl-carrier-protein] synthase (n-C18:0) | H+ + Malonyl-[acyl-carrier protein] + Palmitoyl-ACP (n-C16:0ACP) → 3-Oxooctadecanoyl-[acyl-carrier protein] + Acyl carrier protein + CO2 | cytosol | 2.3.1.41 | FabF or FabB | -
3-oxoacyl-[acyl-carrier-protein] reductase (n-C18:0) | 3-Oxooctadecanoyl-[acyl-carrier protein] + H+ + NADPH ⇌ (R)-3-Hydroxyoctadecanoyl-[acyl-carrier protein] + NADP+ | cytosol | 1.1.1.100 | FabG | -
3-hydroxyacyl-[acyl-carrier-protein] dehydratase (n-C18:0) | (R)-3-Hydroxyoctadecanoyl-[acyl-carrier protein] → H2O + Trans-octadec-2-enoyl-[acyl-carrier protein] | cytosol | 4.2.1.61, 4.2.1.-, 2.3.1.- | FabA or FabZ | -
Enoyl-[acyl-carrier-protein] reductase (NADH) (n-C18:0) | H+ + NADH + Trans-octadec-2-enoyl-[acyl-carrier protein] → NAD+ + Octadecanoyl-ACP (n-C18:0ACP) | cytosol | 1.3.1.9 | FabI | -
Enoyl-[acyl-carrier-protein] reductase (NADPH) (n-C18:0) | H+ + NADPH + Trans-octadec-2-enoyl-[acyl-carrier protein] → NADP+ + Octadecanoyl-ACP (n-C18:0ACP) | cytosol | 1.3.1.10 | FabI | -
Acyl-[acyl-carrier-protein] synthetase (n-C14:0) | Acyl carrier protein + ATP + Tetradecanoate (n-C14:0) → AMP + Myristoyl-ACP (n-C14:0ACP) + Diphosphate | cytosol | 6.2.1.20 | Aas and AcpP | -
Fatty-acyl-ACP hydrolase | H2O + Myristoyl-ACP (n-C14:0ACP) → Acyl carrier protein + H+ + Tetradecanoate (n-C14:0) | cytosol | 3.1.2.14 | AcpH | -
Acyl-[acyl-carrier-protein] synthetase  (n-C14:1) | Acyl carrier protein + ATP + Tetradecenoate (n-C14:1) → AMP + Diphosphate + Cis-tetradec-7-enoyl-[acyl-carrier protein] (n-C14:1) | cytosol | 6.2.1.20 | Aas and AcpP | -
3-oxoacyl-[acyl-carrier-protein] synthase (n-C16:1) | H+ + Malonyl-[acyl-carrier protein] + Cis-tetradec-7-enoyl-[acyl-carrier protein] (n-C14:1) → 3-oxo-cis-palm-9-eoyl-[acyl-carrier protein] + Acyl carrier protein + CO2 | cytosol | 2.3.1.41 | FabB | -
3-oxoacyl-[acyl-carrier-protein] reductase (n-C16:1) | 3-oxo-cis-palm-9-eoyl-[acyl-carrier protein] + H+ + NADPH → (R)-3-hydroxy-cis-palm-9-eoyl-[acyl-carrier protein] + NADP+ | cytosol | 1.1.1.100 | FabG | -
3-hydroxyacyl-[acyl-carrier-protein] dehydratase (n-C16:1) | (R)-3-hydroxy-cis-palm-9-eoyl-[acyl-carrier protein] → H2O + Trans-3-cis-9-palmitoleoyl-[acyl-carrier protein] | cytosol | 4.2.1.61 | FabZ or FabA | -
Enoyl-[acyl-carrier-protein] reductase (NADH) (n-C16:1) | H+ + NADH + Trans-3-cis-9-palmitoleoyl-[acyl-carrier protein] → Cis-hexadec-9-enoyl-[acyl-carrier protein] (n-C16:1) + NAD+ | cytosol | 1.3.1.9 | FabI | -
3-oxoacyl-[acyl-carrier-protein] synthase (n-C18:1) | H+ + Cis-hexadec-9-enoyl-[acyl-carrier protein] (n-C16:1) + Malonyl-[acyl-carrier protein] → 3-oxo-cis-vacc-11-enoyl-[acyl-carrier protein] + Acyl carrier protein + CO2 | cytosol | 2.3.1.179 | FabF | -
3-oxoacyl-[acyl-carrier-protein] reductase (n-C18:1) | 3-oxo-cis-vacc-11-enoyl-[acyl-carrier protein] + H+ + NADPH → (R)-3-hydroxy-cis-vacc-11-enoyl-[acyl-carrier protein] + NADP+ | cytosol | 1.1.1.100 | FabG | -
3-hydroxyacyl-[acyl-carrier-protein] dehydratase (n-C18:1) | (R)-3-hydroxy-cis-vacc-11-enoyl-[acyl-carrier protein] → H2O + Trans-3-cis-11-vacceoyl-[acyl-carrier protein] | cytosol | 4.2.1.61 | FabA or FabZ | -
Enoyl-[acyl-carrier-protein] reductase (NADH) (n-C18:1) | H+ + NADH + Trans-3-cis-11-vacceoyl-[acyl-carrier protein] → NAD+ + Cis-octadec-11-enoyl-[acyl-carrier protein] (n-C18:1) | cytosol | 1.3.1.9 | FabI | -
Enoyl-[acyl-carrier-protein] reductase (NADPH) (n-C18:1) | H+ + NADPH + Trans-3-cis-11-vacceoyl-[acyl-carrier protein] → NADP+ + Cis-octadec-11-enoyl-[acyl-carrier protein] (n-C18:1) | cytosol | 1.3.1.10 | FabI | -
Acyl-[acyl-carrier-protein] synthetase  (n-C16:0) | Acyl carrier protein + ATP + Hexadecanoate (n-C16:0) → AMP + Palmitoyl-ACP (n-C16:0ACP) + Diphosphate | cytosol | 6.2.1.20 | Aas and AcpP | -
Fatty-acyl-ACP hydrolase | H2O + Palmitoyl-ACP (n-C16:0ACP) → Acyl carrier protein + H+ + Hexadecanoate (n-C16:0) | cytosol | 3.1.2.14 | AcpH | -
Acyl-[acyl-carrier-protein] synthetase  (n-C16:1) | Acyl carrier protein + ATP + Hexadecenoate (n-C16:1) → AMP + Cis-hexadec-9-enoyl-[acyl-carrier protein] (n-C16:1) + Diphosphate | cytosol | - | Aas and AcpP | -
Fatty-acyl-ACP hydrolase | H2O + Cis-hexadec-9-enoyl-[acyl-carrier protein] (n-C16:1) → Acyl carrier protein + H+ + Hexadecenoate (n-C16:1) | cytosol | 3.1.2.14 | AcpH | -
Acyl-[acyl-carrier-protein] synthetase  (n-C18:1) | Acyl carrier protein + ATP + Octadecenoate (n-C18:1) → AMP + Cis-octadec-11-enoyl-[acyl-carrier protein] (n-C18:1) + Diphosphate | cytosol | - | Aas and AcpP | -
Acyl-[acyl-carrier-protein] synthetase  (n-C18:0) | Acyl carrier protein + ATP + Octadecanoate (n-C18:0) → AMP + Octadecanoyl-ACP (n-C18:0ACP) + Diphosphate | cytosol | 6.2.1.20 | Aas and AcpP | -
Acyl-[acyl-carrier-protein] synthetase  (n-C12:0) | Acyl carrier protein + ATP + Dodecanoate (n-C12:0) → AMP + Dodecanoyl-ACP (n-C12:0ACP) + Diphosphate | cytosol | 6.2.1. | Aas and AcpP | -
Fatty-acyl-ACP hydrolase | Dodecanoyl-ACP (n-C12:0ACP) + H2O → Acyl carrier protein + Dodecanoate (n-C12:0) + H+ | cytosol | 3.1.2.21 | AcpH | -
Acyl-[acyl-carrier-protein] synthetase  (n-C10:0) | Acyl carrier protein + ATP + Decanoate (n-C10:0) → AMP + Decanoyl-ACP (n-C10:0ACP) + Diphosphate | cytosol | 6.2.1.20 | Aas and AcpP | -
Fatty-acyl-ACP hydrolase | Decanoyl-ACP (n-C10:0ACP) + H2O → Acyl carrier protein + Decanoate (n-C10:0) + H+ | cytosol | 3.1.2.21 | AcpH | -
Acyl-[acyl-carrier-protein] synthetase  (n-C8:0) | Acyl carrier protein + ATP + Octanoate (n-C8:0) → AMP + Octanoyl-ACP (n-C8:0ACP) + Diphosphate | cytosol | 6.2.1. | Aas and AcpP | -
Fatty-acyl-ACP hydrolase | H2O + Octanoyl-ACP (n-C8:0ACP) → Acyl carrier protein + H+ + Octanoate (n-C8:0) | cytosol | 3.1.2.21 | AcpH | -
Enoyl-[acyl-carrier-protein] reductase (NADPH) (n-C16:1) | H+ + NADPH + Trans-3-cis-9-palmitoleoyl-[acyl-carrier protein] → Cis-hexadec-9-enoyl-[acyl-carrier protein] (n-C16:1) + NADP+ | cytosol | 1.3.1.10 | FabI | -
Fatty-acyl-ACP hydrolase | H2O + Cis-tetradec-7-enoyl-[acyl-carrier protein] (n-C14:1) → Acyl carrier protein + H+ + Tetradecenoate (n-C14:1) | cytosol | 3.1.2.14 | AcpH | -
Enoyl-[acyl-carrier-protein] reductase (NADPH) (n-C16:0) | H+ + NADPH + Trans-Hexadec-2-enoyl-[acyl-carrier protein] → NADP+ + Palmitoyl-ACP (n-C16:0ACP) | cytosol | 1.3.1.10 | FabI | -
Enoyl-[acyl-carrier-protein] reductase (NADPH) (n-C14:0) | H+ + NADPH + Trans-Tetradec-2-enoyl-[acyl-carrier protein] → Myristoyl-ACP (n-C14:0ACP) + NADP+ | cytosol | 2.3.1.86 | FabI | -
Enoyl-[acyl-carrier-protein] reductase (NADPH) (n-C12:0) | H+ + NADPH + Trans-Dodec-2-enoyl-[acyl-carrier protein] → Dodecanoyl-ACP (n-C12:0ACP) + NADP+ | cytosol | 2.3.1.86 | FabI | -
Enoyl-[acyl-carrier-protein] reductase (NADPH) (n-C10:0) | H+ + NADPH + Trans-Dec-2-enoyl-[acyl-carrier protein] → Decanoyl-ACP (n-C10:0ACP) + NADP+ | cytosol | 2.3.1.86 | FabI | -
Trans-2-decenoyl-ACP isomerase | Trans-Dec-2-enoyl-[acyl-carrier protein] ⇌ Cis-dec-3-enoyl-[acyl-carrier protein] (n-C10:1) | cytosol | - | FabA | -
3-oxoacyl-[acyl-carrier-protein] synthase (n-C12:1) | Cis-dec-3-enoyl-[acyl-carrier protein] (n-C10:1) + H+ + Malonyl-[acyl-carrier protein] → 3-oxo-cis-dodec-5-enoyl-[acyl-carrier protein] + Acyl carrier protein + CO2 | cytosol | 2.3.1.41 | FabB | -
3-oxoacyl-[acyl-carrier-protein] reductase (n-C12:1) | 3-oxo-cis-dodec-5-enoyl-[acyl-carrier protein] + H+ + NADPH → (R)-3-hydroxy-cis-dodec-5-enoyl-[acyl-carrier protein] + NADP+ | cytosol | 1.1.1.100 | FabG | -
3-hydroxyacyl-[acyl-carrier-protein] dehydratase (n-C12:1) | (R)-3-hydroxy-cis-dodec-5-enoyl-[acyl-carrier protein] → H2O + Trans-3-cis-5-dodecenoyl-[acyl-carrier protein] | cytosol | 4.2.1.61 | FabZ or FabA | -
Enoyl-[acyl-carrier-protein] reductase (NADH) (n-C12:1) | H+ + NADH + Trans-3-cis-5-dodecenoyl-[acyl-carrier protein] → Cis-dodec-5-enoyl-[acyl-carrier protein] (n-C12:1) + NAD+ | cytosol | 1.3.1.9 | FabI | -
3-oxoacyl-[acyl-carrier-protein] synthase (n-C14:1) | Cis-dodec-5-enoyl-[acyl-carrier protein] (n-C12:1) + H+ + Malonyl-[acyl-carrier protein] → 3-oxo-cis-myristol-7-eoyl-[acyl-carrier protein] + Acyl carrier protein + CO2 | cytosol | 2.3.1.41 | FabB | -
3-oxoacyl-[acyl-carrier-protein] reductase (n-C14:1) | 3-oxo-cis-myristol-7-eoyl-[acyl-carrier protein] + H+ + NADPH → (R)-3-hydroxy-cis-myristol-7-eoyl-[acyl-carrier protein] + NADP+ | cytosol | 1.1.1.100 | FabG | -
3-hydroxyacyl-[acyl-carrier-protein] dehydratase (n-C14:1) | (R)-3-hydroxy-cis-myristol-7-eoyl-[acyl-carrier protein] → H2O + Trans-3-cis-7-myristoleoyl-[acyl-carrier protein] | cytosol | 4.2.1.61 | FabA or FabZ | -
Enoyl-[acyl-carrier-protein] reductase (NADH) (n-C14:1) | H+ + NADH + Trans-3-cis-7-myristoleoyl-[acyl-carrier protein] → NAD+ + Cis-tetradec-7-enoyl-[acyl-carrier protein] (n-C14:1) | cytosol | 1.3.1.9 | FabI | -
Enoyl-[acyl-carrier-protein] reductase (NADPH) (n-C14:1) | H+ + NADPH + Trans-3-cis-7-myristoleoyl-[acyl-carrier protein] → NADP+ + Cis-tetradec-7-enoyl-[acyl-carrier protein] (n-C14:1) | cytosol | 1.3.1.10 | FabI | -
Enoyl-[acyl-carrier-protein] reductase (NADPH) (n-C12:1) | H+ + NADPH + Trans-3-cis-5-dodecenoyl-[acyl-carrier protein] → Cis-dodec-5-enoyl-[acyl-carrier protein] (n-C12:1) + NADP+ | cytosol | 1.3.1.10 | FabI | -
Enoyl-[acyl-carrier-protein] reductase (NADPH) (n-C8:0) | H+ + NADPH + Trans-Oct-2-enoyl-[acyl-carrier protein] → NADP+ + Octanoyl-ACP (n-C8:0ACP) | cytosol | 2.3.1.86 | FabI | -
Enoyl-[acyl-carrier-protein] reductase (NADPH) (n-C6:0) | H+ + NADPH + Trans-Hex-2-enoyl-[acyl-carrier protein] → Hexanoyl-ACP (n-C6:0ACP) + NADP+ | cytosol | 2.3.1.86 | FabI | -
Enoyl-[acyl-carrier-protein] reductase (NADPH) (n-C4:0) | But-2-enoyl-[acyl-carrier protein] + H+ + NADPH → Butyryl-ACP (n-C4:0ACP) + NADP+ | cytosol | 2.3.1.86 | FabI | -
D-alanine-D-alanine ligase (reversible) | 2 D-Alanine + ATP ⇌ ADP + D-Alanyl-D-alanine + H+ + Phosphate | cytosol | 6.3.2.4 | DdlA or DdlB | -
UDP-N-acetylmuramoyl-L-alanyl-D-glutamyl-meso-2,6-diaminopimeloyl-D-alanyl-D-alanine synthetase | D-Alanyl-D-alanine + ATP + UDP-N-acetylmuramoyl-L-alanyl-D-gamma-glutamyl-meso-2,6-diaminopimelate → ADP + H+ + Phosphate + UDP-N-acetylmuramoyl-L-alanyl-D-glutamyl-meso-2,6-diaminopimeloyl-D-alanyl-D-alanine | cytosol | 6.3.2.10 | MurF | -
Phospho-N-acetylmuramoyl-pentapeptide-transferase (meso-2,6-diaminopimelate) | Undecaprenyl phosphate + UDP-N-acetylmuramoyl-L-alanyl-D-glutamyl-meso-2,6-diaminopimeloyl-D-alanyl-D-alanine → Undecaprenyl-diphospho-N-acetylmuramoyl-L-alanyl-D-glutamyl-meso-2,6-diaminopimeloyl-D-alanyl-D-alanine + UMP | cytosol | 2.7.8.13 | MraY | -
UDP-N-acetylglucosamine-N-acetylmuramyl-(pentapeptide)pyrophosphoryl-undecaprenol N-acetylglucosamine transferase | UDP-N-acetyl-D-glucosamine + Undecaprenyl-diphospho-N-acetylmuramoyl-L-alanyl-D-glutamyl-meso-2,6-diaminopimeloyl-D-alanyl-D-alanine → H+ + Undecaprenyl-diphospho-N-acetylmuramoyl-(N-acetylglucosamine)-L-ala-D-glu-meso-2,6-diaminopimeloyl-D-ala-D-ala + UDP | cytosol | 2.4.1.227 | MurG | -
Ethanolamine ammonia-lyase | Ethanolamine → Acetaldehyde + Ammonium | cytosol | 4.3.1.7 | EutC and EutB | -
Fatty-acid-CoA ligase (decanoate transport via vectoral Co-A coupling) | ATP [cytosol] + CoA [cytosol] + Decanoate (n-C10:0) [periplasm] + H+ [periplasm] → AMP [cytosol] + Decanoyl-CoA (n-C10:0CoA) [cytosol] + H+ [cytosol] + Diphosphate [cytosol] | several | - | FadD or FadK | -
Fatty-acid-CoA thioesterase (decanoate) | Decanoyl-CoA (n-C10:0CoA) + H2O → CoA + Decanoate (n-C10:0) + H+ | cytosol | 3.1.2.2 | TesB | -
Fatty-acid-CoA ligase (dodecanoate transport via vectoral Co-A coupling) | ATP [cytosol] + CoA [cytosol] + Dodecanoate (n-C12:0) [periplasm] + H+ [periplasm] → AMP [cytosol] + Dodecanoyl-CoA (n-C12:0CoA) [cytosol] + H+ [cytosol] + Diphosphate [cytosol] | several | - | FadK or FadD | -
Fatty-acid-CoA thioesterase (dodecanoate) | Dodecanoyl-CoA (n-C12:0CoA) + H2O → CoA + Dodecanoate (n-C12:0) + H+ | cytosol | 3.1.2.2 | TesB | -
Fatty-acid-CoA ligase (tetradecanoate transport via vectoral Co-A coupling) | ATP [cytosol] + CoA [cytosol] + H+ [periplasm] + Tetradecanoate (n-C14:0) [periplasm] → AMP [cytosol] + H+ [cytosol] + Diphosphate [cytosol] + Tetradecanoyl-CoA (n-C14:0CoA) [cytosol] | several | - | FadK or FadD | -
Fatty-acid-CoA thioesterase (tetradecanoate) | H2O + Tetradecanoyl-CoA (n-C14:0CoA) → CoA + H+ + Tetradecanoate (n-C14:0) | cytosol | 3.1.2.2 | TesB | -
Fatty-acid-CoA ligase (tetradecenoate transport via vectoral Co-A coupling) | ATP [cytosol] + CoA [cytosol] + H+ [periplasm] + Tetradecenoate (n-C14:1) [periplasm] → AMP [cytosol] + H+ [cytosol] + Diphosphate [cytosol] + Tetradecenoyl-CoA (n-C14:1CoA) [cytosol] | several | - | FadK or FadD | -
Fatty-acid-CoA thioesterase (tetradecenoate) | H2O + Tetradecenoyl-CoA (n-C14:1CoA) → CoA + H+ + Tetradecenoate (n-C14:1) | cytosol | - | TesB | -
Fatty-acid-CoA ligase (hexadecanoate transport via vectoral Co-A coupling) | ATP [cytosol] + CoA [cytosol] + H+ [periplasm] + Hexadecanoate (n-C16:0) [periplasm] → AMP [cytosol] + H+ [cytosol] + Palmitoyl-CoA (n-C16:0CoA) [cytosol] + Diphosphate [cytosol] | several | - | FadK or FadD | -
Fatty-acid-CoA thioesterase (hexadecanoate) | H2O + Palmitoyl-CoA (n-C16:0CoA) → CoA + H+ + Hexadecanoate (n-C16:0) | cytosol | 3.1.2.22, 3.1.2.2 | TesB | -
Fatty-acid-CoA ligase (hexadecenoate transport via vectoral Co-A coupling) | ATP [cytosol] + CoA [cytosol] + H+ [periplasm] + Hexadecenoate (n-C16:1) [periplasm] → AMP [cytosol] + H+ [cytosol] + Hexadecenoyl-CoA (n-C16:1CoA) [cytosol] + Diphosphate [cytosol] | several | - | FadD or FadK | -
Fatty-acid-CoA thioesterase (hexadecenoate) | H2O + Hexadecenoyl-CoA (n-C16:1CoA) → CoA + H+ + Hexadecenoate (n-C16:1) | cytosol | - | TesB | -
Fatty-acid-CoA ligase (octadecanoate transport via vectoral Co-A coupling) | ATP [cytosol] + CoA [cytosol] + H+ [periplasm] + Octadecanoate (n-C18:0) [periplasm] → AMP [cytosol] + H+ [cytosol] + Diphosphate [cytosol] + Stearoyl-CoA (n-C18:0CoA) [cytosol] | several | - | FadK or FadD | -
Fatty-acid-CoA thioesterase (octadecanoate) | H2O + Stearoyl-CoA (n-C18:0CoA) → CoA + H+ + Octadecanoate (n-C18:0) | cytosol | 3.1.2.2 | TesB | -
Fatty-acid-CoA ligase (octadecenoate transport via vectoral Co-A coupling) | ATP [cytosol] + CoA [cytosol] + H+ [periplasm] + Octadecenoate (n-C18:1) [periplasm] → AMP [cytosol] + H+ [cytosol] + Octadecenoyl-CoA (n-C18:1CoA) [cytosol] + Diphosphate [cytosol] | several | - | FadD or FadK | -
Fatty-acid-CoA thioesterase (octadecenoate) | H2O + Octadecenoyl-CoA (n-C18:1CoA) → CoA + H+ + Octadecenoate (n-C18:1) | cytosol | - | TesB | -
Fatty-acid-CoA ligase (hexanoate transport via vectoral Co-A coupling) | ATP [cytosol] + CoA [cytosol] + H+ [periplasm] + Hexanoate (n-C6:0) [periplasm] → AMP [cytosol] + H+ [cytosol] + Hexanoyl-CoA (n-C6:0CoA) [cytosol] + Diphosphate [cytosol] | several | - | FadD or FadK | -
Fatty-acid-CoA thioesterase (hexanoate) | H2O + Hexanoyl-CoA (n-C6:0CoA) → CoA + H+ + Hexanoate (n-C6:0) | cytosol | - | TesB | -
Fatty-acid-CoA ligase (octanoate transport via vectoral Co-A coupling) | ATP [cytosol] + CoA [cytosol] + H+ [periplasm] + Octanoate (n-C8:0) [periplasm] → AMP [cytosol] + H+ [cytosol] + Octanoyl-CoA (n-C8:0CoA) [cytosol] + Diphosphate [cytosol] | several | - | FadD or FadK | -
Fatty-acid-CoA thioesterase (octanoate) | H2O + Octanoyl-CoA (n-C8:0CoA) → CoA + H+ + Octanoate (n-C8:0) | cytosol | - | TesB | -
Glucosamine-1-phosphate N-acetyltransferase | Acetyl-CoA + D-Glucosamine 1-phosphate → N-Acetyl-D-glucosamine 1-phosphate + CoA + H+ | cytosol | 2.3.1.4, 2.3.1.157 | GlmU | -
UDP-N-acetylglucosamine diphosphorylase | N-Acetyl-D-glucosamine 1-phosphate + H+ + UTP → Diphosphate + UDP-N-acetyl-D-glucosamine | cytosol | 2.7.7.23 | GlmU | -
UDP-N-acetylglucosamine:undecaprenylphosphate N-acetylglucosamine -1-phosphate transferase | UDP-N-acetyl-D-glucosamine + Undecaprenyl phosphate → UMP + Undecaprenyl diphospho N-acetyl-glucosamine | cytosol | - | Rfe | -
UDP-N-acetyl-D-mannosaminuronic acid transferase | UDP-N-acetyl-D-mannosaminouronate + Undecaprenyl diphospho N-acetyl-glucosamine → H+ + UDP + Undecaprenyl-diphospho-N-acetylglucosamine-N-acetylmannosaminuronate | cytosol | 2.4.1.180 | RffM | -
DTDP-N-4-acetamido-4,6-dideoxy-D-galactose transferase | DTDP-4-acetamido-4,6-dideoxy-D-galactose + Undecaprenyl-diphospho-N-acetylglucosamine-N-acetylmannosaminuronate → DTDP + H+ + Undecaprenyl-diphospho N-acetylglucosamine-N-acetylmannosaminuronate-N-acetamido-4,6-dideoxy-D-galactose | cytosol | 2.4.1.325 | RffT | -
UDP-N-acetylglucosamine 2-epimerase | UDP-N-acetyl-D-glucosamine ⇌ UDP-N-acetyl-D-mannosamine | cytosol | 5.1.3.14 | RffE | -
UDP-N-acetyl-D-mannosamine oxidoreductase | H2O + 2 NAD+ + UDP-N-acetyl-D-mannosamine → 3 H+ + 2 NADH + UDP-N-acetyl-D-mannosaminouronate | cytosol | 1.1.1.336 | RffD | -
UDP-N-acetylglucosamine 1-carboxyvinyltransferase | Phosphoenolpyruvate + UDP-N-acetyl-D-glucosamine → Phosphate + UDP-N-acetyl-3-O-(1-carboxyvinyl)-D-glucosamine | cytosol | 2.5.1.7 | MurA | -
UDP-N-acetylenolpyruvoylglucosamine reductase | H+ + NADPH + UDP-N-acetyl-3-O-(1-carboxyvinyl)-D-glucosamine → NADP+ + UDP-N-acetylmuramate | cytosol | 1.3.1.98 | MurB | -
UDP-N-acetylmuramoyl-L-alanine synthetase | L-Alanine + ATP + UDP-N-acetylmuramate → ADP + H+ + Phosphate + UDP-N-acetylmuramoyl-L-alanine | cytosol | 6.3.2.8 | MurC | -
UDP-N-acetylmuramoyl-L-alanyl-D-glutamate synthetase | ATP + D-Glutamate + UDP-N-acetylmuramoyl-L-alanine → ADP + H+ + Phosphate + UDP-N-acetylmuramoyl-L-alanyl-D-glutamate | cytosol | 6.3.2.9 | MurD | -
UDP-N-acetylmuramoyl-L-alanyl-D-glutamyl-meso-2,6-diaminopimelate synthetase | Meso-2,6-Diaminoheptanedioate + ATP + UDP-N-acetylmuramoyl-L-alanyl-D-glutamate → ADP + H+ + Phosphate + UDP-N-acetylmuramoyl-L-alanyl-D-gamma-glutamyl-meso-2,6-diaminopimelate | cytosol | 6.3.2.13 | MurE | -
Glucose-1-phosphate thymidylyltransferase | DTTP + D-Glucose 1-phosphate + H+ → DTDPglucose + Diphosphate | cytosol | 2.7.7.24 | RfbA or RffH | -
DTDPglucose 4,6-dehydratase | DTDPglucose → DTDP-4-dehydro-6-deoxy-D-glucose + H2O | cytosol | 4.2.1.46 | RffG or RfbB | -
DTDP-4-amino-4,6-dideoxy-D-glucose transaminase | DTDP-4-dehydro-6-deoxy-D-glucose + L-Glutamate → 2-Oxoglutarate + DTDP-4-amino-4,6-dideoxy-D-galactose | cytosol | 2.6.1.59 | RffA | -
DTDP-4-amino-4,6-dideoxy-D-glucose acetyltransferase | Acetyl-CoA + DTDP-4-amino-4,6-dideoxy-D-galactose → CoA + DTDP-4-acetamido-4,6-dideoxy-D-galactose + H+ | cytosol | 2.3.1.210 | RffC | -
UTP-glucose-1-phosphate uridylyltransferase (irreversible) | D-Glucose 1-phosphate + H+ + UTP → Diphosphate + UDPglucose | cytosol | 2.7.7.9, 2.7.7.64 | GalU | -
UDPglucose 6-dehydrogenase | H2O + 2 NAD+ + UDPglucose → 3 H+ + 2 NADH + UDP-D-glucuronate | cytosol | 1.1.1.22 | Ugd | -
Glutamine-fructose-6-phosphate transaminase | D-Fructose 6-phosphate + L-Glutamine → D-Glucosamine 6-phosphate + L-Glutamate | cytosol | 2.6.1.16 | GlmS | -
Phosphoglucosamine mutase | D-Glucosamine 1-phosphate ⇌ D-Glucosamine 6-phosphate | cytosol | 5.4.2.10 | GlmM | -
Glutamate racemase | D-Glutamate ⇌ L-Glutamate | cytosol | 5.1.1.3 | MurI | -
Myo-inositol 1-phosphatase | H2O + 1D-myo-Inositol 1-phosphate → Myo-Inositol + Phosphate | cytosol | 3.1.3.25 | SuhB | -
DTDP-4-dehydrorhamnose reductase | DTDP-4-dehydro-6-deoxy-L-mannose + H+ + NADPH → DTDP-L-rhamnose + NADP+ | cytosol | 1.1.1.133 | RfbD | -
Undecaprenyl-diphosphatase | H2O + Undecaprenyl diphosphate → H+ + Phosphate + Undecaprenyl phosphate | cytosol | - | YbjG or PgpB or BacA | -
Undecaprenyl-diphosphatase (periplasm) | H2O + Undecaprenyl diphosphate → H+ + Phosphate + Undecaprenyl phosphate | periplasm | - | PgpB or BacA or YbjG | -
UDPgalactopyranose mutase | UDPgalactose → UDP-D-galacto-1,4-furanose | cytosol | 5.4.99.9 | Glf | -
GDP-D-mannose dehydratase | GDP-D-mannose → GDP-4-dehydro-6-deoxy-D-mannose + H2O | cytosol | 4.2.1.47 | Gmd | -
GDP-4-dehydro-6-deoxy-D-mannose epimerase | GDP-4-dehydro-6-deoxy-D-mannose → GDP-4-oxo-L-fucose | cytosol | 5 | Fcl | -
GDP-4-oxo-L-fucose reductase | GDP-4-oxo-L-fucose + H+ + NADPH → GDP-L-fucose + NADP+ | cytosol | 1.1.1.271 | Fcl | -
GDP-mannose mannosyl hydrolase | GDP-D-mannose + H2O → GDP + H+ + D-Mannose | cytosol | - | Gmm | -
GDP-mannose phyrophosphatase | GDP-D-mannose + H2O → GMP + 2 H+ + D-Mannose 1-phosphate | cytosol | 3.6.1.-, 3.6.1.21 | NudK | -
Mannose-1-phosphate guanylyltransferase (GDP) | GDP + H+ + D-Mannose 1-phosphate → GDP-D-mannose + Phosphate | cytosol | 2.7.7.22 | CpsB | -

Genes: FabG, FabB, FabF, Rfe, Aas, AcpP, RffM, RffT, FabA, FabZ, DdlA, DdlB, EutC, EutB, FabI, AcpH, TesB, FadD, FadK, GlmU, RfbA, RffH, Gmd, GalU, Fcl, Gmm, NudK, GlmS, MurI, CpsB, SuhB, MraY, GlmM, RffC, RffA, RfbD, RffG, RfbB, MurE, RffD, RffE, MurA, MurG, MurD, MurC, MurB, YbjG, PgpB, BacA, Glf, Ugd, MurF